SIPA1L1: pathway-derived functional interactions
Reactome functional interaction network. Organism: Homo sapiens.

- SIPA1L1 is functionally linked, without direction, to [same complex, shared input] DLG2, DLG3, DLG4, GRIN1, GRIN2A, GRIN2B, GRIN2C, GRIN2D, PDLIM5.